Working model for the role of the age pathway in the regulation of wheat heading time
MicroRNA156 and its targeted SPL genes interact with the photoperiod, vernalization, and gibberellin pathways to regulate wheat heading time. Qiujie Liu, et al. Plant J. 2026 Jan 11;125(1). PMC12790879, F6

Working model for the role of the age pathway in the regulation of wheat heading time.(A) The upper panel represents the leaves and the lower panel the shoot apical meristem (SAM) and reproductive tissues. The dotted line from FT1 indicates transport of the protein from leaf to SAM through the phloem. Blue arrows indicate promotion and red lines ending in perpendicular lines indicate repression (dotted blue arrows indicate tentative effects). VRN1 and FUL2 interact physically with the DELLA protein, reducing its ability to repress SPL3 and SPL4 protein activity. The three SPL proteins promote the expression of VRN1, generating a positive feedback regulatory loop (circular arrows) that accelerates wheat heading time. VRN1, VRN2, FT1 form a separate positive feedback regulatory loop that promotes heading.(B) Schematic representation of the expression profiles of SPL3, SPL4, SPL13, VRN1, AP2L genes and miR172 in the leaves of non‐vernalized (NV) winter wheat with very late heading time (18 weeks)
